# BAALC
Type: protein
Organism: Homo sapiens
Identifier: Q8WXS3
Protein name: Brain and acute leukemia cytoplasmic protein

Curated causal relations that act on it:
- RUNX1 (Runt-related transcription factor 1) increases the expression of BAALC by transcriptional regulation (indirect).
  Evidence (PMID 22493267; Homo sapiens): We show that BAALC overexpression occurs in the presence of the T allele of SNP rs62527607[GT], which creates a binding site for the activating RUNX1 transcription factor in the BAALC promoter region. The mechanism is demonstrated experimentally in vitro using luciferase reporter assays and electrophoretic mobility shift assay (EMSA) analysis.